SynGO synapse annotation of Sh3glb2
GO-CAM causal activity model. Organism: Rattus norvegicus.
Rationale: Fig.5: "CPG2 and EndoB2 Co-localize and Recruit Components of the Endocytic Machinery to F-Actin" - "Triton X-100 extracted neurons were infected with lentivirus expressing a control construct or the CPG2 knockdown construct [7, 8]. The intensity of clathrin heavy chain immunofluorescence in dendritic spines was significantly reduced when CPG2 was knocked down as compared to control (Figures 5C, left, and 5D)." - "Similar to the effect of knocking down CPG2, knockdown of EndoB2 using hp62 significantly reduced clathrin heavy chain association with the spine cytoskeleton after Triton X-100 extraction (Figures 5C, right, and 5D). " Fig.6: "EndoB2 Is Required for Activity-Dependent, but Not Constitutive, Internalization of AMPA- and NMDA-Type Glutamate Receptors" - "Constitutive internalization of AMPA- and NMDA-type glutamate receptors seemed unaffected by EndoB2 KD (Figures 6A and 6B)." - "We found a similar result, an almost 3-fold increase in GluA1 internalization in response to picrotoxin (Figure S2). Surprisingly, EndoB2 knockdown resulted in a significant decrease in activity-dependent internalization not only of GluA1 glutamate receptor subunits but also of GluA2 and GluN1 subunits (Figures 6C and 6D).". Experimental description: - "Cortical or hippocampal neurons were prepared from E18 Sprague Dawley rat embryos..."

Annotated activities:
1. activity of Sh3glb2 [RNAi, cell fractionation, cell-based assay, immunodetection assay, qualitative western immunoblotting, wide-field fluorescence microscopy: PMID 26776730]
   part of: postsynaptic neurotransmitter receptor internalization (occurs in glutamatergic synapse (part of hippocampal formation)) [PMID 26776730]

Gene products: Sh3glb2